Caption: Molecular mechanisms of cardiomyocytes protection against MIRI and the potential effect of concomitant NEP inhibition/AT1R antagonism. NEP inhibition by sacubitril leads to increased levels of plasmatic Ang II, Bk, SP, NPs, ADM, and apelin. Increased Ang II levels, through a PKCε dependent mechanism, lead to the AT1R and AT2R translocation from plasmatic to mitochondrial membrane where they exert their protective role. In particular, plasmatic AT1Rs stimulate NOS activity leading to superoxide generation, mitochondrial K+-ATP channel activity, membrane depolarization, and MPTPs opening. This process enhances the efflux of superoxide into the cytoplasm and promotes the activation of pro-survival kinases. By contrast, plasmatic AT2R stimulation leads to NOS-NO-PKG stimulation that further stimulates PKCε. In the mitochondria, the up-regulation of AT2R/AT1R protein levels controls the MRC activity through a stimulatory mechanism composed of ROS and an inhibitory pathway involving NOS-NO. This latter exerts a master control on respiratory function as it modulates AT1Rs, while tonically suppressing electron transport chain activity. Concomitant inhibition of AT1R by valsartan blocks pro-apoptotic mechanisms mediated by this receptor, thereby, empowering pro-survival pathways induced by AT2R. Increased levels of Bk, SP, NPs, ADM, and apelin lead to PI3K-Akt and GSK-3β protective pathways activation and suppression of pro-apoptotic mechanisms induced by ER stress. These cardioprotective actions are mediated by NO synthesis and by direct inhibition of caspase-3 cleavage. MIRI, myocardial ischemia-reperfusion injury; NEP, neprilysin; AT1R and AT2R, angiotensin receptor type 1 and 2; Ang II, angiotensin II; Bk, bradykinin; SP, substance P; NPs, natriuretic peptides; ADM, adrenomedullin; PKCε, protein kinase Cε; NOX, NAD(P)H oxidase; MPTPs, mitochondrial permeability transition pores; NOS, nitric oxide synthase; NO, nitric oxide; PKG, protein kinase G; PI3K, phosphatidyl-inositol-3 kinase; ROS, reactive oxygen species; MRC, mitochondrial respiratory chain; ER, endoplasmic reticulum.
Paper: The Rationale of Neprilysin Inhibition in Prevention of Myocardial Ischemia-Reperfusion Injury during ST-Elevation Myocardial Infarction. Alessandro Bellis, et al. Cells. 2020 Sep;9(9):2134. PMC7565478, Figure 1
Pathway figure: Molecular mechanisms of cardiomyocytes protection against MIRI and the potential effect of concomitant NEP inhibition/AT1R antagonism
